Genetics of Diabetes: What We Can Learn from Drosophila
The Genetics of Diabetes: What We Can Learn from Drosophila. Francesco Liguori, et al. Int J Mol Sci. 2021 Oct;22(20):11295. PMC8541427, F2

The mammalian insulin signaling pathway, a simplified schematic representation. Insulin receptor (IR) through insulin receptor substrate (IRS) creates binding sites that recruit the lipid kinase phosphoinositide 3-kinase (PI3K) to the plasma membrane. PI3K phosphorylates phosphatidylinositol 4,5-bisphosphate (PIP2) to produce phosphatidylinositol 3,4,5-trisphosphate (PIP3), which can be dephosphorylated back to PP2 by phosphatase and tensin homologue (PTEN), a lipid phosphatase. PIP3 recruits phosphoinositide-dependent kinase 1 (PDK1) and serine/threonine protein kinase AKT to the plasma membrane, where AKT is fully activated by PDK1 and by mechanistic target of rapamycin complex (mTORC) protein kinases. AKT controls cellular metabolism through key downstream substrates. In particular, AKT inhibits the activity of GSK3, thus stimulating the glycogen synthesis by glycogen synthase (GS). In addition, it promotes the translocation of GLUT4 to the plasma membrane, through TBC1 domain family member 4 (TBC1D4), thus favoring glucose uptake; AKT prevents gluconeogenesis and apoptosis by controlling the activity of forkhead box O (FOXO) transcription factors; AKT controls cell growth and metabolism by regulating mTORC activity. was created with BioRender.com (https://app.biorender.com, accessed on 15 September 2021).

Candidate Drosophila melanogaster genes, from OCR of the figure and alias matching: gs, Pten, Pdk1, Akt, foxo
Candidate Homo sapiens genes, from OCR of the figure and alias matching: PTEN, PDK1, TBC1D4
Candidate Mus musculus genes, from OCR of the figure and alias matching: gs, Gs, Pten, Pdk1, Tbc1d4
